Pathway figure: Pathway-Based Genetic Score for Oxidative Stress: An Indicator of Host Vulnerability to Phthalate-Associated Adverse Neurodevelopment
Paper: A Pathway-Based Genetic Score for Oxidative Stress: An Indicator of Host Vulnerability to Phthalate-Associated Adverse Neurodevelopment. Samuel Tanner, et al. Antioxidants (Basel). 2022 Apr;11(4):659. PMC9030597, F1
Possible Homo sapiens genes, matched automatically to the figure's text: CAT, NFKB1, SP1, GPX1, NOX4, SOD1, SOD2, NFIX, CYP1A1, FOS

Caption: (a) Method used to construct a genetic pathway function score for oxidative stress (gPFSox). (b) Oxidative-stress pathway encoded using gPFSox. Included are 4 genes involved in the production of ROS (red) and 8 genes involved in the response to ROS (blue). NOX4, NAD(P)H oxidase 4; XDH, xanthine dehydrogenase; NFIX, nuclear factor I X; CYP1A1, cytochrome P450 family 1 subfamily A member 1; MAPK10, mitogen-activated protein kinase 10; NFKB1, nuclear factor kappa B subunit 1; SP1, specificity protein 1; CAT, catalase; GPX1, glutathione peroxidase 1; SOD1, superoxide dismutase 1; SOD2, superoxide dismutase 2; ROS, reactive oxygen species; SNP, single-nucleotide polymorphism; eQTL, expression quantitative trait loci.
